ArsR regulon
Cyanothece sp. PCC 7425, RegPrecise 3

Biological process: Arsenic resistance
Effector: Arsenite
Regulator family: ArsR
Regulator locus tag: Cyan7425_0671
Regulog: ArsR - Cyanobacteria
Regulator type: Transcription factor
Regulation mode: repressor
Size: 1 genes in 1 operons
Method: comparative genomics reconstruction; positions are relative to the first gene's start codon

Regulated operons:
Operon arsR
  Site: TTCAAGTAAAGTTGAT at -14 (score 4.7)
  arsR (Cyan7425_0671): Arsenic stress response regulator, ArsR family
